A lipid-related gene of Arabidopsis thaliana (LIPID MAPS Proteome Database).

Domains: Bifunctional inhibitor/plant lipid transfer protein/seed storage helical domain

The entry described above is AT1G03103, bifunctional inhibitor/lipid-transfer protein/seed storage 2S albumin superfamily protein (Arabidopsis thaliana).